Ortholog: small vasohibin-binding protein
KEGG ortholog K23357
Symbol: SVBP

[Diseases]
Neurodevelopmental disorder with microcephaly (H02461)

[Functional classification]
KEGG Orthology (KO) > Not Included in Pathway or Brite > Unclassified: signaling and cellular processes > Structural proteins

[Genes in model organisms]
Homo sapiens (human): SVBP
Mus musculus (house mouse): Svbp
Rattus norvegicus (rat): Svbp
Danio rerio (zebrafish): svbp

[References]
Suzuki Y et al. Isolation of a small vasohibin-binding protein (SVBP) and its role in vasohibin secretion. J Cell Sci 123:3094-101 (2010) doi:10.1242/jcs.067538
